# PKA-RII-AKAP18gamma complex

Organism: Mammalia
Source: CORUM
Purification: electron microscopy
Reference: PMID 24192038

Subunits (4):
- Prkaca: cAMP-dependent protein kinase catalytic subunit alpha 
- Prkar2a: cAMP-dependent protein kinase type II-alpha regulatory subunit
- AKAP7: A-kinase anchor protein 7 isoforms alpha and beta 
- Prkacb: cAMP-dependent protein kinase catalytic subunit beta

